# Disorders of Sex Development
Organism: Homo sapiens
Source: DisGeNet, disease

Members (53):
AKR1C1, AKR1C2, AKR1C3, AR, ARX, ATP6V0A4, ATRX, CBX2, CDKN1C, CHD7, CUL4B, CYB5A, CYP11A1, CYP11B1, CYP17A1, CYP19A1, CYP21A2, DGKQ, DHCR7, DHH, DMRT1, ERAL1, GATA4, GLI2, HHAT, HSD17B2, HSD17B3, HSD3B2, INPP5E, LHCGR, MAMLD1, MAP3K1, MCM5, NR0B1, NR5A1, PAX6, POR, RPL10, RSPO1, SAMD9, SEMA3E, SGPL1, SOX10, SOX9, SRD5A2, SRY, STAR, TAF4B, TOE1, TSPYL1
TWIST2, WT1, ZFPM2